Pathway figure: The bile salt synthetic pathway
Paper: Diversity of Bile Salts in Fish and Amphibians: Evolution of a Complex Biochemical Pathway. Lee R. Hagey, et al. Physiol Biochem Zool. ;83(2):308-321. PMC2845723, Figure 2
Automatic matches of the figure's words to Homo sapiens gene names (unchecked): CYP7A1, HSD3B7, CYP27A1

Caption: The bile salt synthetic pathway. The enzymatic pathways involved in bile salt synthesis have been elucidated only in humans and rodents The pathway depicted is the so-called ‘neutral’ pathway, as opposed to an ‘acidic’ pathway that modifies the side-chain first () and likely is a later evolutionary innovation. The ultimate production of C24 bile acids such as chenodeoxycholic acid (CDCA) require multiple changes to the cholesterol structure including 7α-hydroxylation, isomerization of the C-5–C-6 double bond to form a Δ4 compound coupled with oxidation of the 3β-hydroxy group to a 3-oxo group, stereospecific reduction of the 3-oxo group to a 3α-hydroxy group, hydroxylation of the terminal carbon of the side-chain, oxidation of the side-chain, and shortening of the side-chain. Animals using C27 bile alcohols or C27 bile acids as their primary bile salts presumably require fewer enzymatic steps than those synthesizing C24 bile acids. The enzymes involved in 5α-reduction leading to 5α-bile salts are unknown. The stem C27 bile alcohol would be 3α,7α,27-trihydroxy-5β-cholestane. The stem C27 bile acid would be 3α,7α-dihydroxy-5β-cholestan-27-oic acid, but this bile acid occurs very rarely in fish. Note that some steps in the pathway require more than one enzyme (e.g., isomerization of the 3-hydroxy group) whereas some enzymes (e.g., CYP27A1) can catalyze more than one reaction. Additional hydroxyl groups may be added to the nucleus or side-chain; hydroxylation may occur on an intermediate or on the completed stem bile acid.
